Hierarchy: Polyketide Biosynthesis Proteins
KEGG BRITE hierarchy ko01008

Polyketide synthase (PKS):
Modular type I PKS
  cis-AT PKS
    Erythronolide PKS
      K10817 eryAI; 6-deoxyerythronolide-B synthase EryAI [EC:2.3.1.94]
      K24563 eryAII; 6-deoxyerythronolide B synthase EryAII [EC:2.3.1.94]
      K24564 eryAIII; 6-deoxyerythronolide B synthase EryAIII [EC:2.3.1.94]
    Oleandomycin synthase
      K16007 oleAI; 8,8a-deoxyoleandolide synthase 1
      K24565 oleAII; 8,8a-deoxyoleandolide synthase 2
      K24566 oleAIII; 8,8a-deoxyoleandolide synthase 3
    Pikromycin PKS
      K16000 pikAI; narbonolide/10-deoxymethynolide synthase [EC:2.3.1.240 2.3.1.239]
      K16001 pikAII; narbonolide/10-deoxymethynolide synthase [EC:2.3.1.240 2.3.1.239]
      K16002 pikAIII; narbonolide/10-deoxymethynolide synthase [EC:2.3.1.240 2.3.1.239]
      K16003 pikAIV; narbonolide synthase [EC:2.3.1.240]
    Avermectin PKS
      K14371 aveA1; avermectin polyketide synthase AveA1
      K24567 aveA2; avermectin polyketide synthase AveA2
      K24568 aveA3; avermectin polyketide synthase AveA3
      K24569 aveA4; avermectin polyketide synthase AveA4
    Tylactone synthase
      K15988 tylG1; tylactone synthase 1
      K24555 tylG2; tylactone synthase 2
      K24556 tylG3; tylactone synthase 3
      K24557 tylG4; tylactone synthase 4
      K24558 tylG5; tylactone synthase 5
    Protomycinolide IV synthase
      K24528 mycAI; protomycinolide IV synthase 1
      K24559 mycAII; protomycinolide IV synthase 2
      K24560 mycAIII; protomycinolide IV synthase 3
      K24561 mycAIV; protomycinolide IV synthase 4
      K24562 mycAV; protomycinolide IV synthase 5
    Niddamycin PKS
      K16372 nidA1; niddamycin polyketide synthase 1
      K20786 nidA2; niddamycin polyketide synthase 2
      K16373 nidA3; niddamycin polyketide synthase 3
      K16374 nidA4_5; niddamycin polyketide synthase 4/5
    Rapamycin PKS
      K16420 rapA_B_C; rapamycin polyketide synthase A/B/C
    Immunomycin PKS
      K16377 fkbA; polyketide synthase FkbA
      K16375 fkbB; polyketide synthase FkbB
      K16376 fkbC; polyketide synthase FkbC
    Ansamitocin PKS
      K16029 asmA; ansamitocin polyketide synthase A
      K16030 asmB; ansamitocin polyketide synthase B
      K16031 asmC; ansamitocin polyketide synthase C
      K16032 asmD; ansamitocin polyketide synthase D
    Rifamycin PKS
      K15670 rifA; rifamycin polyketide synthase modules 1, 2 and 3 [EC:6.2.1.74]
      K15671 rifB; rifamycin polyketide synthase modules 4, 5 and 6
      K15672 rifC_D; rifamycin polyketide synthase modules 7 and 8
      K15673 rifE; rifamycin polyketide synthase modules 9 and 10
    Polyene macrolide PKS
      K16382 amphA, nysA; polyene macrolide polyketide synthase, loading module
      K16383 amphB, nysB; polyene macrolide polyketide synthase, A-type KR domains
      K16384 amphC, nysC; polyene macrolide polyketide synthase
      K16385 amphI, nysI; polyene macrolide polyketide synthase, KS-AT-KR-ACP domains
      K16386 amphJ, nysJ; polyene macrolide polyketide synthase
      K16387 amphK, nysK; polyene macrolide polyketide synthase
    Pimaricinolide synthase
      K16391 pimS0; pimaricinolide synthase, loading module
      K19203 pimS1; pimaricinolide synthase PimS1
      K19204 pimS2; pimaricinolide synthase PimS2
      K19205 pimS3; pimaricinolide synthase PimS3
      K19206 pimS4; pimaricinolide synthase PimS4
    Candicidin PKS
      K16392 fscA; candicidin polyketide synthase FscA
      K16393 fscB; candicidin polyketide synthase FscB
      K20787 fscC; candicidin polyketide synthase FscC
      K19207 fscD; candicidin polyketide synthase FscD
      K19208 fscE; candicidin polyketide synthase FscE
      K25145 fscF; candicidin polyketide synthase FscF
    Soraphen PKS
      K16401 sorA; soraphen polyketide synthase A
      K16402 sorB; soraphen polyketide synthase B
    Stigmatellin PKS
      K16405 stiA; stigmatellin polyketide synthase StiA
      K16406 stiB; stigmatellin polyketide synthase StiB
      K16407 stiC; stigmatellin polyketide synthase StiC
      K16408 stiD; stigmatellin polyketide synthase StiD
      K16409 stiE; stigmatellin polyketide synthase StiE
      K16410 stiF; stigmatellin polyketide synthase StiF
      K16411 stiG; stigmatellin polyketide synthase StiG
      K16412 stiH; stigmatellin polyketide synthase StiH
      K16413 stiJ; stigmatellin polyketide synthase StiJ
    Mycolactone PKS
      K16418 mlsA1; mycolactone core lactone polyketide synthase MlsA1
      K16450 mlsA2; mycolactone core lactone polyketide synthase MlsA2
      K16419 mlsB; mycolactone side chain polyketide synthase
    Coelimycin PKS
      K23365 cpkA; 5-hydroxydodecatetraenal polyketide synthase CpkA [EC:2.3.1.281]
      K23366 cpkB; 5-hydroxydodecatetraenal polyketide synthase CpkB [EC:2.3.1.281]
      K23367 cpkC; 5-hydroxydodecatetraenal polyketide synthase CpkC [EC:2.3.1.281]
    Aureothin PKS
      K23744 aurA; aureothin polyketide synthase system AurA [EC:2.3.1.289]
      K23745 aurB; aureothin polyketide synthase system AurB [EC:2.3.1.289]
      K23746 aurC; aureothin polyketide synthase system AurC [EC:2.3.1.289]
    Spectinabilin PKS
      K23747 norA; spectinabilin polyketide synthase system NorA [EC:2.3.1.290]
      K23748 norB; spectinabilin polyketide synthase system NorB [EC:2.3.1.290]
      K23749 norC; spectinabilin polyketide synthase system NorC [EC:2.3.1.290]
    Phthiocerol / Phenolphthiocerol PKS
      K12440 ppsA; phthiocerol/phenolphthiocerol synthesis type-I polyketide synthase A [EC:2.3.1.292]
      K12441 ppsB; phthiocerol/phenolphthiocerol synthesis type-I polyketide synthase B [EC:2.3.1.292]
      K12442 ppsC; phthiocerol/phenolphthiocerol synthesis type-I polyketide synthase C [EC:2.3.1.292]
      K12443 ppsD; phthiocerol/phenolphthiocerol synthesis type-I polyketide synthase D [EC:2.3.1.292]
      K12444 ppsE; phthiocerol/phenolphthiocerol synthesis type-I polyketide synthase E [EC:2.3.1.292]
  trans-AT PKS
    Bacillanene hybrid PKS-NRPS
      K15329 pksE, baeE; trans-AT polyketide synthase, acyltransferase and oxidoreductase domains
      K15328 pksD, baeD; bacillaene synthase trans-acting acyltransferase
      K13611 pksJ, baeJ; bacillaene biosynthesis, polyketide synthase / nonribosomal peptide synthetase PksJ/BaeJ
      K13612 pksL, baeL; bacillaene polyketide synthase PksL/BaeL
      K13613 pksM, baeM; bacillaene polyketide synthase PksM/BaeM
      K13614 pksN, baeN; bacillaene biosynthesis, polyketide synthase / nonribosomal peptide synthetase PksN/BaeN
      K13615 pksR, baeR; bacillaene polyketide synthase PksR/BaeR
    Macrolactin PKS
      K15329 pksE, baeE; trans-AT polyketide synthase, acyltransferase and oxidoreductase domains
      K25842 mlnB; macrolactin polyketide synthase MlnB
      K25843 mlnC; macrolactin polyketide synthase MlnC
      K25844 mlnD; macrolactin polyketide synthase MlnD
      K25845 mlnE; macrolactin polyketide synthase MlnE
      K25846 mlnF; macrolactin polyketide synthase MlnF
      K25847 mlnG; macrolactin polyketide synthase MlnG
      K25848 mlnH; macrolactin polyketide synthase MlnH
    Difficidin PKS
      K15329 pksE, baeE; trans-AT polyketide synthase, acyltransferase and oxidoreductase domains
      K25849 dfnD; difficidin synthase DfnD
      K25850 dfnE; difficidin synthase DfnE
      K25851 dfnF; difficidin synthase DfnF
      K25852 dfnG; difficidin synthase DfnG
      K25853 dfnH; difficidin synthase DfnH
      K25854 dfnI; difficidin synthase DfnI
      K25855 dfnJ; difficidin synthase DfnJ
    Rhizoxin hybrid PKS-NRPS
      K15469 rhiG; rhizoxin biosynthesis acyltransferase
      K15674 rhiA; rhizoxin biosynthesis, polyketide synthase / nonribosomal peptide synthetase RhiA
      K15675 rhiB; rhizoxin biosynthesis, polyketide synthase / nonribosomal peptide synthetase RhiB
      K15676 rhiC; rhizoxin biosynthesis, polyketide synthase RhiC
      K15677 rhiD; rhizoxin biosynthesis, polyketide synthase RhiD
      K15678 rhiE; rhizoxin biosynthesis, polyketide synthase RhiE
      K15679 rhiF; rhizoxin biosynthesis, polyketide synthase RhiF
    Albicidin synthase, hybrid PKS-NRPS
      K28567 albXIII; albicidin biosynthesis acyltransferase
      K28568 albI; albicidin biosynthesis, polyketide synthase / nonribosomal peptide synthetase AlbI
      K28569 albIV; albicidin biosynthesis, nonribosomal peptide synthetase AlbIV
      K28570 albIX; albicidin biosynthesis, nonribosomal peptide synthetase AlbIX
Iterative type I PKS
  Fungal nonreducing PKS (NR-PKS)
    K15316 PKSA; noranthrone synthase [EC:2.3.1.221]
    K15321 WA; naphtho-gamma-pyrone polyketide synthase
    K15317 APTA; asperthecin polyketide synthase
    K15416 ORSA; orsellinic acid synthase
    K20984 LOVF; 2-methylbutanoate polyketide synthase [EC:2.3.1.244]
    K15415 TPCC, MDPG, GEDC, ACAS; atrochrysone-2-carbonyl-[acyl-carrier protein] synthase [EC:2.3.1.336]
    K28740 CoPKS, CrPKS; 6-hydroxymusizin-2-carbonyl-ACP/atrochrysone-2-carbonyl-ACP synthase/thioesterase [EC:2.3.1.335 2.3.1.336 3.1.2.35 3.1.2.34]
    K28741 SPOP; 6-hydroxymusizin-2-carbonyl-[acyl-carrier protein] synthase [EC:2.3.1.335]
  Fungal partially reducing PKS (PR-PKS)
    K15320 ATX, chlB1, mdpB; 6-methylsalicylic acid synthase [EC:2.3.1.165]
  Fungal highly reducing PKS (HR-PKS)
    K15419 EASB; emericellamide biosynthesis, highly reducing iterative type I polyketide synthase
    K20981 LOVB; lovastatin nonaketide synthase [EC:2.3.1.161]
  Fungal hybrid type
    Zearalenone synthase
      K15417 ZEA1; zearalenone synthase, nonreducing iterative type I polyketide synthase
      K15418 ZEA2; zearalenone synthase, highly reducing iterative type I polyketide synthase
  Bacterial type
    K15314 sgcE, mdpE, ncsE, kedE, calE8, pksE; enediyne polyketide synthase
    K21254 calO5; orsellinic acid synthase [EC:2.3.1.-]
    K20422 ncsB; neocarzinostatin naphthoate synthase [EC:2.3.1.237]
    K21221 kedU38; iterative type I polyketide synthase KedU38
    K12436 pks12; mycoketide-CoA synthase [EC:2.3.1.295]
Type II PKS
  C9-C14 cyclized polyketide type
    Spore pigment PKS
      K14667 whiEIII; minimal PKS ketosynthase (KS/KS alpha) [EC:2.3.1.-]
      K14668 whiEIV; minimal PKS chain-length factor (CLF/KS beta) [EC:2.3.1.-]
      K14669 whiEV; minimal PKS acyl carrier protein
      K14670 whiEVI; aromatase
      K14671 whiEVII; cyclase
  C7-C14 cyclized polyketide type
    Octaketide PKS
      K05551 actI1, oxyA, tcmK, snoa1, aknB, mtmP; minimal PKS ketosynthase (KS/KS alpha) [EC:2.3.1.- 2.3.1.260 2.3.1.235]
      K05552 actI2, oxyB, tcmL, snoa2, aknC, mtmK; minimal PKS chain-length factor (CLF/KS beta) [EC:2.3.1.- 2.3.1.260 2.3.1.235]
      K05553 actI3, oxyC, tcmM, snoa3, aknD, mtmS; minimal PKS acyl carrier protein
      K12420 actIII, oxyJ, snoaD, aknA; ketoreductase [EC:1.1.1.-]
      K05554 actVII; aromatase [EC:4.2.1.-]
      K05555 actIV; cyclase [EC:4.-.-.-]
    Nonaketide PKS
      K05551 actI1, oxyA, tcmK, snoa1, aknB, mtmP; minimal PKS ketosynthase (KS/KS alpha) [EC:2.3.1.- 2.3.1.260 2.3.1.235]
      K05552 actI2, oxyB, tcmL, snoa2, aknC, mtmK; minimal PKS chain-length factor (CLF/KS beta) [EC:2.3.1.- 2.3.1.260 2.3.1.235]
      K05553 actI3, oxyC, tcmM, snoa3, aknD, mtmS; minimal PKS acyl carrier protein
      K12420 actIII, oxyJ, snoaD, aknA; ketoreductase [EC:1.1.1.-]
      K14249 oxyK; bifunctional cyclase/aromatase [EC:4.2.1.-]
      K14250 oxyN, snoaM, dpsY, aknW, mtmY; cyclase
      K15926 jadI; cyclase
    Decaketide PKS
      K05551 actI1, oxyA, tcmK, snoa1, aknB, mtmP; minimal PKS ketosynthase (KS/KS alpha) [EC:2.3.1.- 2.3.1.260 2.3.1.235]
      K05552 actI2, oxyB, tcmL, snoa2, aknC, mtmK; minimal PKS chain-length factor (CLF/KS beta) [EC:2.3.1.- 2.3.1.260 2.3.1.235]
      K05553 actI3, oxyC, tcmM, snoa3, aknD, mtmS; minimal PKS acyl carrier protein
      K12420 actIII, oxyJ, snoaD, aknA; ketoreductase [EC:1.1.1.-]
      K14250 oxyN, snoaM, dpsY, aknW, mtmY; cyclase
      K15884 snoaE, aknE1; bifunctional aromatase (cyclase/dehydratase) [EC:4.2.1.-]
      K15886 tcmN; multifunctional cyclase / dehydratase / O-methyltransferase [EC:2.3.1.235]
Type III PKS
  Plant type
    K00660 CHS; chalcone synthase [EC:2.3.1.74]
    K13232 ST; stilbene synthase [EC:2.3.1.95]
    K17212 CUS; bisdemethoxycurcumin synthase [EC:2.3.1.211]
    K13231 STS; pinosylvin synthase [EC:2.3.1.146]
    K13233 DCS; phenylpropanoylacetyl-CoA synthase [EC:2.3.1.218]
    K13234 CURS1_2; curcumin synthase [EC:2.3.1.217]
    K17211 CURS3; curcumin/demethoxycurcumin synthase [EC:2.3.1.217 2.3.1.219]
    K21384 BIS; 3,5-dihydroxybiphenyl/4-hydroxycoumarin synthase [EC:2.3.1.177 2.3.1.208]
    K21385 PCS; 5,7-dihydroxy-2-methylchromone synthase [EC:2.3.1.216]
    K21386 BPS; 2,4,6-trihydroxybenzophenone synthase [EC:2.3.1.220]
  Fungal type
    K16231 csyA; fungal type III polyketide synthase
  Bacterial type
    K16424 dpgA; 3,5-dihydroxyphenylacetyl-CoA synthase [EC:2.3.1.246]
    K15431 phlD; phloroglucinol synthase [EC:2.3.1.253]
    K19580 rppA; 1,3,6,8-tetrahydroxynaphthalene synthase [EC:2.3.1.233]
    K16232 gcs; germicidin synthase
    K16167 bpsA, srsA, pks11, pks10; alkylresorcinol/alkylpyrone synthase
    K16233 pks18; alpha-pyrone synthase
    K28571 arsB; alkylresorcinol synthase
    K28572 arsC; alkylpyrone synthase
PKS-NRPS hybrid
  Bacterial type (modular)
    Myxalamid hybrid PKS-NRPS
      K16416 mxaA; myxalamid-type nonribosomal peptide synthetase MxaA
      K15643 mxaB; myxalamid-type polyketide synthase MxaB
      K16417 mxaC; myxalamid-type polyketide synthase MxaC
      K15642 mxaD; myxalamid-type polyketide synthase MxaD
      K20788 mxaE; myxalamid-type polyketide synthase MxaE
      K15641 mxaF; myxalamid-type polyketide synthase MxaF
    Coronatine hybrid PKS-NRPS
      K15644 cfa6; coronafacic acid polyketide synthase Cfa6
      K15645 cfa7; coronafacic acid polyketide synthase Cfa7
      K15646 cmaA; coronamic acid synthetase CmaA, adenylation and thiolation didomain protein [EC:6.2.1.46]
      K15648 cmaD; coronamic acid synthetase CmaD, carrier protein
      K15647 cmaE; coronamic acid synthetase CmaE, aminoacyltransferase [EC:2.3.2.28]
      K15649 cmaT; coronamic acid synthetase CmaT, thioesterase component
    Microcystin synthetase
      K16130 mcyA; microcystin synthetase protein McyA
      K16131 mcyB; microcystin synthetase protein McyB
      K16132 mcyC; microcystin synthetase protein McyC
      K16128 mcyD; microcystin synthetase protein McyD
      K16129 mcyE; microcystin synthetase protein McyE
      K16127 mcyG; microcystin synthetase protein McyG
    Epothilone synthetase
      K16394 epoA; epothilone polyketide synthase A
      K16395 epoB; epothilone synthetase B
      K16396 epoC; epothilone polyketide synthase C
      K16397 epoD; epothilone polyketide synthase D
      K16398 epoE; epothilone polyketide synthase E
      K16399 epoF; epothilone polyketide synthase F
    Bleomycin synthetase
      K16113 blmIII; nonribosomal peptide synthetase protein BlmIII
      K16112 blmIV; nonribosomal peptide synthetase protein BlmIV
      K16107 blmV; nonribosomal peptide synthetase protein BlmV
      K16106 blmVI; nonribosomal peptide synthetase protein BlmVI
      K16111 blmVII; nonribosomal peptide synthetase protein BlmVII
      K16110 blmVIII; nonribosomal peptide synthetase protein BlmVIII
      K16109 blmIX; nonribosomal peptide synthetase protein BlmIX
      K16108 blmX; nonribosomal peptide synthetase protein BlmX
    Colibactin synthetase
      K26572 clbN; colibactin biosynthesis nonribosomal peptide synthase
      K26573 clbB; colibactin biosynthesis hybrid nonribosomal peptide/polyketide synthase
      K26574 clbC; colibactin biosynthesis polyketide synthase
      K26565 clbH; colibactin biosynthesis nonribosomal peptide synthase
      K26575 clbI; colibactin biosynthesis polyketide synthase
      K26578 clbJ; colibactin biosynthesis nonribosomal peptide synthase
      K26577 clbK; colibactin biosynthesis hybrid nonribosomal peptide/polyketide synthase
      K26576 clbO; colibactin biosynthesis polyketide synthase
    Myxothiazol hybrid PKS-NRPS
      K28573 mtaB; myxothiazol biosynthesis polyketide synthase MtaB
      K28574 mtaC; myxothiazol nonribosomal peptide synthase MtaC
      K28575 mtaD; myxothiazol biosynthesis hybrid nonribosomal peptide/polyketide synthetase MtaD
      K28576 mtaE; myxothiazol biosynthesis polyketide synthase MtaE
      K28577 mtaF; myxothiazol biosynthesis polyketide synthase MtaF
      K28578 mtaG; myxothiazol nonribosomal peptide synthase MtaG
  Fungal type (trans-ER, iterative)
    Aspyridone synthetase
      K15384 APDA; aspyridone synthetase, hybrid polyketide synthase / nonribosomal peptide synthetase
      K15385 APDC; aspyridone synthetase trans-acting enoyl reductase
  Fungal type (iterative)
    K15390 PSOA; pseurotin A synthetase, hybrid polyketide synthase / nonribosomal peptide synthetase
    K15391 CPAA; cyclopiazonic acid synthetase, hybrid polyketide synthase / nonribosomal peptide synthetase
    K01043 SWNK; swainsonine synthetase, hybrid polyketide synthase / nonribosomal peptide synthetase
    K15394 ACE1; hybrid polyketide synthase / nonribosomal peptide synthetase ACE1
    K15395 ftdB; hybrid polyketide synthase / nonribosomal peptide synthetase FtdB

Nonribosomal peptide synthetase (NRPS):
Linear NRPS
  Emericellamide synthetase
    K28585 EASA; emericellamide biosynthesis, nonribosomal peptide synthetase [EC:6.3.2.-]
  Cyanopeptolin synthetase
    K28588 mcnA; cyanopeptolin synthetase 1
    K28589 mcnB; cyanopeptolin synthetase 2
    K28590 mcnC; cyanopeptolin synthetase 3,4,5,6
    K28591 mcnE; cyanopeptolin synthetase 7
  ACV synthetase
    K12743 PCBAB; N-(5-amino-5-carboxypentanoyl)-L-cysteinyl-D-valine synthase [EC:6.3.2.26]
  Bacitracin synthetase
    K16093 bacA; bacitracin synthase 1
    K16094 bacB; bacitracin synthase 2
    K16095 bacC; bacitracin synthase 3
  Viomycin synthetase
    K16099 vioA; nonribosomal peptide synthetase protein VioA
    K16098 vioF; nonribosomal peptide synthetase protein VioF
    K16101 vioG; nonribosomal peptide synthetase protein VioG
    K16100 vioI; nonribosomal peptide synthetase protein VioI
    K16103 vioM; nonribosomal peptide synthetase protein VioM
    K16102 vioO; nonribosomal peptide synthetase protein VioO
  Pristinamycin I synthetase
    K16116 snbA; pristinamycin I synthetase 1
    K16117 snbC; pristinamycin I synthase 2
    K16118 snbDE; pristinamycin I synthase 3 and 4
  Tyrocidine synthetase
    K16122 tycA; tyrocidine synthetase I
    K16123 tycB; tyrocidine synthetase II
    K16124 tycC; tyrocidine synthetase III
  Surfactin family lipopeptide synthetase
    K15654 srfAA, licA, lchAA; surfactin/lichenysin synthetase A
    K15655 srfAB, licB, lchAB; surfactin/lichenysin synthetase B
    K15656 srfAC, licC, lchAC; surfactin/lichenysin synthetase C
  Iturin family lipopeptide synthetase
    K15661 ituA, mycA, bmyA; iturin family lipopeptide synthetase A
    K15662 ituB, mycB, bmyB; iturin family lipopeptide synthetase B
    K15663 ituC, mycC, bmyC; iturin family lipopeptide synthetase C
  Fengycin family lipopeptide synthetase
    K15664 ppsA, fenC; plipastatin/fengycin lipopeptide synthetase A
    K15665 ppsB, fenD; plipastatin/fengycin lipopeptide synthetase B
    K15666 ppsC, fenE; plipastatin/fengycin lipopeptide synthetase C
    K15667 ppsD, fenA; plipastatin/fengycin lipopeptide synthetase D
    K15668 ppsE, fenB; plipastatin/fengycin lipopeptide synthetase E
  Arthrofactin type cyclic lipopeptide synthetase
    K15658 ofaA, arfA; arthrofactin-type cyclic lipopeptide synthetase A
    K15659 ofaB, arfB; arthrofactin-type cyclic lipopeptide synthetase B
    K15660 ofaC, arfC; arthrofactin-type cyclic lipopeptide synthetase C
  Vancomycin synthetase
    K16428 cepA; nonribosomal peptide synthetase CepA
    K16429 cepB; nonribosomal peptide synthetase CepB
    K16430 cepC; nonribosomal peptide synthetase CepC
    K16432 cepK; nonribosomal peptide synthetase CepK
  Nocardicin synthetase
    K19102 nocA; nocardicin nonribosomal peptide synthetase NocA
    K19103 nocB; nocardicin nonribosomal peptide synthetase NocB
    K05375 mbtH, nocI; MbtH protein
  Bialaphos synthetase
    K12911 phsA; phosphinothricin tripeptide synthetase PhsA
    K12912 phsB; phosphinothricin tripeptide synthetase phsB [EC:6.2.1.67]
    K12913 phsC; phosphinothricin tripeptide synthetase PhsC
  L-2-amino-4-methoxy-trans-3-butenoic acid synthetase
    K25233 ambB; L-alanine---[L-alanyl-carrier protein] ligase [EC:6.2.1.67]
    K25234 ambE; L-glutamate---[L-glutamyl-carrier protein] ligase [EC:6.2.1.68]
  Anabaenopeptin synthetase
    K28594 aptA; anabaenopeptin synthetase AptA
    K28595 aptB; anabaenopeptin synthetase AptB
    K28596 aptC; anabaenopeptin synthetase AptC
    K28597 aptD; anabaenopeptin synthetase AptD
  Linear gramicidin synthetase
    K28600 lgrA; linear gramicidin synthase LgrA
    K28601 lgrB; linear gramicidin synthase LgrB
    K28602 lgrC; linear gramicidin synthase LgrC
    K28603 lgrD; linear gramicidin synthase LgrD
Iterative NRPS
  Enterobactin synthetase
    K01252 entB, dhbB, vibB, mxcF; bifunctional isochorismate lyase / aryl carrier protein [EC:3.3.2.1 6.3.2.14]
    K02362 entD, pptT; enterobactin synthetase component D / holo-[acyl-carrier protein] synthase [EC:6.3.2.14 2.7.8.7]
    K02363 entE, dhbE, vibE, mxcE; 2,3-dihydroxybenzoate---[aryl-carrier protein] ligase [EC:6.3.2.14 6.2.1.71]
    K02364 entF; L-serine---[L-seryl-carrier protein] ligase [EC:6.3.2.14 6.2.1.72]
    K24147 entH; proofreading thioesterase EntH
  Bacillibactin synthetase
    K01252 entB, dhbB, vibB, mxcF; bifunctional isochorismate lyase / aryl carrier protein [EC:3.3.2.1 6.3.2.14]
    K02363 entE, dhbE, vibE, mxcE; 2,3-dihydroxybenzoate---[aryl-carrier protein] ligase [EC:6.3.2.14 6.2.1.71]
    K04780 dhbF; glyine---[glycyl-carrier protein] ligase [EC:6.2.1.66]
  Gramicidin synthetase
    K16096 grsA; gramicidin S synthase 1
    K16097 grsB; gramicidin S synthase 2
Nonlinear NRPS
  Yersiniabactin synthetase
    K04786 irp1, HMWP1; yersiniabactin nonribosomal peptide/polyketide synthase
    K04784 irp2, HMWP2; yersiniabactin nonribosomal peptide synthetase
    K04783 irp5, ybtE; yersiniabactin salicyl-AMP ligase [EC:6.3.2.-]
  Pyochelin synthetase
    K12238 pchD; salicylate---[aryl-carrier protein] ligase [EC:6.2.1.61]
    K12239 pchE; L-cysteine---[L-cysteinyl-carrier protein] ligase PchE [EC:6.2.1.69]
    K12240 pchF; L-cysteine---[L-cysteinyl-carrier protein] ligase PchF [EC:6.2.1.69]
  Mycobactin synthetase
    K04787 mbtA; mycobactin salicyl-AMP ligase [EC:6.3.2.-]
    K04788 mbtB; mycobactin phenyloxazoline synthetase
    K04790 mbtC; mycobactin polyketide synthetase MbtC
    K04791 mbtD; mycobactin polyketide synthetase MbtD
    K04789 mbtE; mycobactin peptide synthetase MbtE
    K04792 mbtF; mycobactin peptide synthetase MbtF
  Vibriobactin synthetase
    K01252 entB, dhbB, vibB, mxcF; bifunctional isochorismate lyase / aryl carrier protein [EC:3.3.2.1 6.3.2.14]
    K02363 entE, dhbE, vibE, mxcE; 2,3-dihydroxybenzoate---[aryl-carrier protein] ligase [EC:6.3.2.14 6.2.1.71]
    K12237 vibF; nonribosomal peptide synthetase VibF
    K04778 vibH; vibriobactin synthetase
  Myxochelin synthetase
    K02363 entE, dhbE, vibE, mxcE; 2,3-dihydroxybenzoate---[aryl-carrier protein] ligase [EC:6.3.2.14 6.2.1.71]
    K01252 entB, dhbB, vibB, mxcF; bifunctional isochorismate lyase / aryl carrier protein [EC:3.3.2.1 6.3.2.14]
    K15653 mxcG; nonribosomal peptide synthetase MxcG
  Petrobacin synthetase
    K24110 asbC; 3,4-dihydroxybenzoate---[aryl-carrier protein] ligase [EC:6.2.1.62]
    K24111 asbD; aryl carrier protein AsbD
    K24112 asbE; petrobactin synthase [EC:2.-.-.-]
  Syringomycin synthetase
    K16126 syrB1; L-threonine---[L-threonyl-carrier protein] ligase [EC:6.2.1.70]
    K16125 syrE; syringomycin synthetase protein SyrE
  Vanchrobactin synthetase
    K01252 entB, dhbB, vibB, mxcF; bifunctional isochorismate lyase / aryl carrier protein [EC:3.3.2.1 6.3.2.14]
    K02363 entE, dhbE, vibE, mxcE; 2,3-dihydroxybenzoate---[aryl-carrier protein] ligase [EC:6.3.2.14 6.2.1.71]
    K24101 vabF; L-arginine---[L-arginyl-carrier protein] ligase [EC:6.2.1.63]
  Isonitrile lipopeptide synthase
    K28321 scoA; isonitrile lipopeptide synthase / L-lysine---[L-lysyl-carrier protein] ligase [EC:2.3.1.329 6.2.1.77]
    K28320 mmaA; isonitrile lipopeptide synthase [EC:2.3.1.329]
    K28329 mmaB; acyl carrier protein
    K12422 fadD10; medium/long-chain-fatty-acid---[acyl-carrier-protein] ligase FadD10 [EC:6.2.1.-]
    K26055 scoD, mmaD; (3R)-3-[(carboxylmethyl)amino]fatty acid synthase [EC:4.3.2.11]

Polyketide tailoring proteins:
Hydrolase
  K15318 APTB; hydrolase
  K15315 sgcE10, mdpE10, ncsE10, kedE10, calE7, pksE10; enediyne core biosynthesis thioesterase
Ketoreductase
  K14373 aveF; C-5 ketoreductase
  K05556 actVI1, RED1; ketoreductase RED1 [EC:1.1.1.-]
  K14633 gra6, RED2; ketoreductase RED2 [EC:1.1.1.-]
Oxygenase
  K14366 eryF, CYP107A; 6-deoxyerythronolide B hydroxylase [EC:1.14.15.35]
  K14370 eryK, CYP113A; erythromycin 12 hydroxylase [EC:1.14.13.154]
  K16008 oleP, CYP107D; cytochrome P450 monooxygenase OleP
  K16006 pikC, CYP107L; pikromycin synthase [EC:1.14.15.33]
  K14372 aveE, CYP171A; cytochrome P450 hydroxylase [EC:1.14.-.-]
  K15992 tylI, CYP113B; cytochrome P450 TylI
  K15991 tylHI, CYP105L1; 20-oxo-5-O-mycaminosyltylactone 23-monooxygenase [EC:1.14.15.34]
  K16022 rif19; flavoprotein hydroxylase
  K20789 CYP140A7; cytochrome P450 hydroxylase [EC:1.14.-.-]
  K24292 mycCI, CYP105L2; mycinamicin VIII C21 methyl hydroxylase [EC:1.14.-.-]
  K24390 mycG, CYP107E1; mycinamicin IV hydroxylase/epoxidase [EC:1.14.-.-]
  K16379 fkbD, rapJ; cytochrome P450 C-9 hydroxylase
  K16380 rapN; cytochrome P450 RapN
  K16389 amphN, nysN, fscP, pimG; cytochrome P450 monooxygenase
  K16390 amphL, nysL, pimD; cytochrome P450 monooxygenase
  K16400 epoK; cytochrome P450 enzyme
  K14630 actVA5; two-component flavin-dependent monooxygenase [EC:1.14.14.-]
  K14632 actVA6; C-6 monooxygenase
  K20420 ncsB3; 2-hydroxy-5-methyl-1-naphthoate 7-hydroxylase [EC:1.14.15.31]
  K21184 sgcC, mdpC; two-component FAD-dependent monooxygenase [EC:1.14.14.15 1.14.14.-]
  K21159 sgcF, ncsF2, kedF; epoxide hydrolase
  K21222 kedN3; cytochrome P450 monooxygenase [EC:1.14.-.-]
  K21257 calO2; orsellenic acid P450 oxidase [EC:1.14.-.-]
  K14253 oxyE; 6-methylpretetramide 4-monooxygenase [EC:1.14.13.232]
  K14252 oxyL; 6-methylpretetramide 4-monooxygenase / 4-hydroxy-6-methylpretetramide 12a-monooxygenase [EC:1.14.13.232 1.14.13.233]
  K14256 oxyS, cts8; anhydrotetracycline 6-monooxygenase / 5a,11a-dehydrotetracycline 5-monooxygenase [EC:1.14.13.38 1.14.13.234]
  K15941 snoaB, dnrG, aknX; deoxynogalonate / 12-deoxyaklanonic acid monooxygenase [EC:1.13.12.22 1.13.12.-]
  K15966 mtmOIV; monooxygenase [EC:1.14.13.-]
  K15969 tcmH; tetracenomycin F1 monooxygenase [EC:1.13.12.21]
  K15972 tcmG, elmG; tetracenomycin A2 monooxygenase-dioxygenase [EC:1.14.13.200]
  K16427 dpgC; (3,5-dihydroxyphenyl)acetyl-CoA 1,2-dioxygenase [EC:1.13.11.80]
  K14673 whiEII; putative monooxygenase
  K14672 whiEVIII; putative polyketide hydroxylase
  K15468 pksS, CYP107K1; cytochrome P450 family 107 subfamily K polypeptide 1
  K15470 rhiH; cytochrome P450 monooxygenase
  K16415 stiL; cytochrome P450 dependent monooxygenase
  K15319 APTC; monooxygenase
  K15386 APDB, CYP685A1; cytochrome P450 monooxygenase
  K15387 APDD; FAD-dependent monooxygenase
  K15388 APDE, CYP655; cytochrome P450 monooxygenase
Methylase
  K14369 eryG; erythromycin 3''-O-methyltransferase [EC:2.1.1.254]
  K14374 aveD; avermectin B 5-O-methyltransferase [EC:2.1.1.-]
  K16381 fkbM; 31-O-methyltransferase
  K15995 tylE; demethylmacrocin O-methyltransferase [EC:2.1.1.102]
  K15996 tylF; macrocin O-methyltransferase [EC:2.1.1.101]
  K21540 mycE; mycinamicin VI 2''-O-methyltransferase [EC:2.1.1.238]
  K21539 mycF; mycinamicin III 3''-O-methyltransferase [EC:2.1.1.237]
  K13320 oleY; L-olivosyl-oleandolide 3-O-methyltransferase [EC:2.1.1.239]
  K16034 asm7; 20-O-methyltransferase
  K16038 asm10; N-methyltransferase [EC:2.1.1.-]
  K16028 asm17; O-methyltransferase
  K15467 rif14; 27-O-demethylrifamycin SV methyltransferase [EC:2.1.1.315]
  K15471 rhiI; O-methyltransferase [EC:2.1.1.-]
  K21192 mdpB1; methyltransferase [EC:2.1.1.-]
  K21189 mdpC6; O-methyltransferase [EC:2.1.1.-]
  K20421 ncsB1; 2,7-dihydroxy-5-methyl-1-naphthoate 7-O-methyltransferase [EC:2.1.1.303]
  K21215 ncsC5; N-methyltransferase [EC:2.1.1.-]
  K21178 sgcD4; O-methyltransferase [EC:2.1.1.-]
  K21255 calO6; orsellinic acid C2-O-methyltransferase [EC:2.1.1.-]
  K21258 calO1; orsellinic acid C3-O-methyltransferase [EC:2.1.1.-]
  K21223 kedN1; O-methyltransferase [EC:2.1.1.-]
  K21224 kedN5; radical SAM C-methyltransferase
  K14251 oxyF; C-methyltransferase [EC:2.1.1.-]
  K14255 oxyT, ctcO, cts6; 4-amino-anhydrotetracycline N4-methyltransferase [EC:2.1.1.335]
  K15942 snoaC, dnrC, dauC, aknG; O-methyltransferase / aklanonic acid methyltransferase [EC:2.1.1.- 2.1.1.288]
  K15959 mtmMI; O-methyltransferase [EC:2.1.1.-]
  K15963 mtmMII; C-methyltransferase [EC:2.1.1.-]
  K15962 mtmC; D-mycarose 3-C-methyltransferase
  K15886 tcmN; multifunctional cyclase / dehydratase / O-methyltransferase [EC:2.3.1.235]
  K15970 tcmO; 8-O-methyltransferase
  K15971 tcmP, elmP; O-methyltransferase [EC:2.1.1.-]
  K19567 elmMI; 8-demethyl-8-alpha-L-rhamnosyltetracenomycin-C 2'-O-methyltransferase [EC:2.1.1.305]
  K19568 elmMII; 8-demethyl-8-(2-methoxy-alpha-L-rhamnosyl)tetracenomycin-C 3'-O-methyltransferase [EC:2.1.1.306]
  K19569 elmMIII; 8-demethyl-8-(2,3-dimethoxy-alpha-L-rhamnosyl)tetracenomycin-C 4'-O-methyltransferase [EC:2.1.1.307]
  K19570 elmD; 8-demethyl-8-(2,3,4-trimethoxy-alpha-L-rhamnosyl)tetracenomycin-C O-methyltransferase [EC:2.1.1.-]
  K16168 bpsB, srsB; methyltransferase
  K16403 sorM; O-methyltransferase
  K16414 stiK; methyltransferase
Glycosyltransferase
  K14367 eryBV; erythronolide mycarosyltransferase [EC:2.4.1.328]
  K14368 eryCIII; 3-alpha-mycarosylerythronolide B desosaminyl transferase [EC:2.4.1.278]
  K15997 eryCII; 3-alpha-mycarosylerythronolide B desosaminyl transferase auxiliary protein
  K14375 aveBI; dTDP-L-oleandrosyltransferase [EC:2.4.1.-]
  K16004 desVII; narbonolide/10-deoxymethynolide desosaminyltransferase [EC:2.4.1.277]
  K16005 desVIII; narbonolide/10-deoxymethynolide desosaminyltransferase auxiliary protein
  K15989 tylMII; tylactone mycaminosyltransferase [EC:2.4.1.316]
  K15990 tylMIII; tylactone mycaminosyltransferase auxiliary protein
  K15993 tylN; O-mycaminosyltylonolide 6-deoxyallosyltransferase [EC:2.4.1.317]
  K15994 tylCV; demethyllactenocin mycarosyltransferase [EC:2.4.1.318]
  K24529 mycB; protomycinolide IV desosaminyltransferase [EC:2.4.1.-]
  K24531 mycD; mycinamicin VII 6-deoxyallosyltransferase [EC:2.4.1.-]
  K16009 oleGII; glycosyltransferase OleGII
  K16010 oleGI; desosaminyltransferase OleGI
  K16388 amphDI, nysDI, fscMI, pimK; polyene glycosyltransferase
  K16039 asm25; N-glycosyltransferase [EC:2.4.1.-]
  K21216 ncsC6; glycosyltransferase [EC:2.4.1.-]
  K21187 sgcA6; glycosyltransferase [EC:2.4.1.-]
  K21194 mdpA6; glycosyltransferase [EC:2.4.1.-]
  K21229 kedS6; glycosyltransferase [EC:2.4.1.-]
  K21230 kedS10; glycosyltransferase [EC:2.4.1.-]
  K21259 calG3; calicheamicinone 4-hydroxyamino-4,6-dideoxy-alpha-D-glucosyltransferase [EC:2.4.1.-]
  K21260 calG2; calicheamicin 4-deoxy-4-thio-alpha-D-digitoxosyltransferase [EC:2.4.1.-]
  K21262 calG4; calicheamicin aminopentosyltransferase [EC:2.4.2.-]
  K21263 calG1; calicheamicin 3'-O-methyl-rhamnosyltransferase [EC:2.4.1.-]
  K15960 mtmGIV; glycosyltransferase [EC:2.4.1.-]
  K15961 mtmGIII; glycosyltransferase [EC:2.4.1.-]
  K15964 mtmGI; glycosyltransferase [EC:2.4.1.-]
  K15965 mtmGII; glycosyltransferase [EC:2.4.1.-]
  K19566 elmGT; 8-demethyltetracenomycin C L-rhamnosyltransferase [EC:2.4.1.331]
Halogenase
  K16033 asm12; FADH2-dependent halogenase
  K21256 calO3; flavin-dependent halogenase
  K16431 cepH, sgcC3, mdpC3, kedY3; FAD-dependent halogenase [EC:1.14.19.-]
  K14257 ctcP, cts4, prnC; tetracycline 7-halogenase / FADH2 O2-dependent halogenase [EC:1.14.19.49 1.14.19.-]
  K15650 cmaB; non-haem Fe2+, alpha-ketoglutarate-dependent halogenase
  K28679 syrB2; L-threonyl-[L-threonyl-carrier protein] 4-chlorinase [EC:1.14.20.15]
beta-Branched incorporating proteins
  K15327 pksC; polyketide biosynthesis malonyl-CoA-[acyl-carrier-protein] transacylase
  K00646 pksF, curC, aprD, corD; malonyl-[acp] decarboxylase [EC:4.1.1.124]
  K15337 acpK, curB, aprC, corC; polyketide biosynthesis acyl carrier protein
  K15311 pksG, curD, aprE, corE; 3-carboxymethyl-3-hydroxy-acyl-[acp] synthase [EC:2.3.3.22]
  K15312 pksH, curE, aprF, corF; 3-carboxymethyl-3-hydroxy-acyl-[acp] dehydratase [EC:4.2.1.181]
  K15313 pksI, corG; 4-carboxy-3-alkylbut-2-enoyl-[acp] decarboxylase [EC:4.1.1.125]
  K27305 aprG, curF; polyketide synthase / 4-carboxy-3-alkylbut-2-enoyl-[acp] decarboxylase [EC:4.1.1.125]
Others
  K16037 asm11; 4,5-epoxidase
  K16024 asm13; methoxymalonate biosynthesis protein
  K16025 asm14; methoxymalonate biosynthesis acyl carrier protein
  K16026 asm15, fkbI; 2-hydroxy-3-oxopropanoyl-[acyl-carrier-protein] 3-hydroxylase [EC:1.2.99.11]
  K16027 asm16; methoxymalonate biosynthesis protein
  K16036 asm19; 3-O-acyltransferase
  K16035 asm21; 7-O-carbamoyltransferase [EC:2.1.3.-]
  K15466 rifF, asm9; amide synthase
  K16023 rif20; acetyltransferase
  K14626 actVIA; actinorhodin biosynthesis protein ActVIA
  K14627 actVI3; dehydratase [EC:4.2.1.-]
  K14628 actVI2; enoyl reductase
  K14629 actVI4; enoyl reductase
  K14631 actVB; flavin reductase ActVB [EC:1.5.1.-]
  K16378 rapP, fkbP; pipecolate-incorporating enzyme
  K15389 APDG; acyl-CoA dehydrogenase
  K21160 sgcE2, ncsE2, kedE2; enediyne biosynthesis protein E2
  K21161 sgcE3, ncsE3, kedE3; enediyne biosynthesis protein E3
  K21162 sgcE4, ncsE4, kedE4; enediyne biosynthesis protein E4
  K21163 sgcE5, ncsE5, kedE5; enediyne biosynthesis protein E5
  K21164 sgcE7, ncsE7, kedE7; enediyne biosynthesis protein E7
  K21165 sgcE8, ncsE8, kedE8; enediyne biosynthesis protein E8
  K21166 sgcE9, ncsE9, kedE9; enediyne biosynthesis protein E9
  K21167 sgcE11, ncsE11, kedE11; enediyne biosynthesis protein E11
  K21168 calE1; enediyne biosynthesis protein CalE1
  K21169 calE2; enediyne biosynthesis protein CalE2
  K21170 calE3; enediyne biosynthesis protein CalE3
  K21171 calE4; enediyne biosynthesis protein CalE4
  K21172 calE5; enediyne biosynthesis protein CalE5
  K21173 calE6; methionine gamma-lyase
  K21174 calE9; enediyne biosynthesis protein CalE9
  K21186 sgcC5, mdpC5, kedY5; condensation enzyme
  K21180 sgcD6; 3-O-acyltransferase
  K21185 sgcE6, mdpE6, kedE6; flavin reductase
  K21191 mdpB2; CoA ligase [EC:6.2.1.-]
  K21193 mdpB3; acetyltransferase/esterase
  K21190 mdpC8; dehydrogenase
  K20423 ncsB2; 2-hydroxy-7-methoxy-5-methyl-1-naphthoate---CoA ligase [EC:6.2.1.43]
  K21209 ncsB4; acyltransferase
  K21225 kedN2; acyl-CoA synthetase
  K21226 kedN4; acyl-CoA N-acyltransferase
  K21261 calO4; acyltransferase
  K14254 oxyQ; aminotransferase
  K21301 oxyR, ctcR; 5a,11a-dehydrotetracycline reductase [EC:1.3.98.4]
  K21297 ctcQ; flavin reductase (NADH) [EC:1.5.1.36]
  K15943 snoaL, dnrD, dauD, aknH; nogalonic acid methyl ester cyclase / aklanonic acid methyl ester cyclase [EC:5.5.1.26 5.5.1.23]
  K15944 snoaF, dnrE, dauE, aknU; nogalaviketone/aklaviketone reductase [EC:1.1.1.- 1.1.1.362]
  K15967 mtmW; ketoreductase
  K15968 tcmI; tetracenomycin F2 cyclase [EC:4.2.1.154]
  K14244 oxyD; amidotransferase [EC:6.3.5.-]
  K15392 CPAD; cyclo-acetoacetyl-L-tryptophan dimethylallyltransferase [EC:2.5.1.-]
  K15393 CPAO; beta-cyclopiazonate dehydrogenase [EC:1.21.99.1]
  K15651 cmaC; aminocarboxycyclopropane-forming enzyme
  K16404 sorR; reductase
  K26570 clbQ; colibactin biosynthesis thioesterase
  K26571 clbL; colibactin biosynthesis amidase
  K26579 clbP; colibactin biosynthesis peptidase
  K23875 tmlU; marinolic acid---CoA ligase [EC:6.2.1.60]

Nonribosomal peptide tailoring proteins:
Reductase
  K04785 irp3, ybtU; yersiniabactin synthetase, thiazolinyl reductase component
  K12241 pchG; pyochelin biosynthesis protein PchG
Thioesterase
  K05374 irp4, ybtT; yersiniabactin synthetase, thioesterase component
  K12242 pchC; pyochelin biosynthesis protein PchC
  K15657 srfATE, srfAD, lchAD; external thioesterase TEII
  K16434 cepJ; thioesterase CepJ
  K28742 TPCB, ACTE; atrochrysone-2-carbonyl-[acyl-carrier protein] thioesterase [EC:3.1.2.34]
  K28743 SPOB; 6-hydroxymusizin-2-carbonyl-[acyl-carrier protein] thioesterase [EC:3.1.2.35]
Oxygenase
  K04793 mbtG; mycobactin lysine-N-oxygenase
  K16445 cepE, oxyA, CYP165A3; oxidation protein CepE
  K16446 cepF, oxyB, CYP165B3; oxidation protein CepF
  K16447 cepG, oxyC, CYP165C4; oxidation protein CepG
  K19106 nocL; nocardicin C N-oxygenase [EC:1.14.15.43]
Glycosyltransferase
  K16440 gtfA; chloroorienticin B synthase [EC:2.4.1.311]
  K16444 gtfB, gtfE; vancomycin aglycone glucosyltransferase [EC:2.4.1.310]
  K16443 gtfD; desvancosaminyl-vancomycin vancosaminetransferase [EC:2.4.1.322]
Aminotransferase
  K15681 mxcL; aminotransferase MxcL
  K16423 hpgT, nocG; (S)-3,5-dihydroxyphenylglycine transaminase [EC:2.6.1.103]
Others
  K28586 EASC; acyltransferase [EC:2.3.1.-]
  K28587 EASD; acyl-CoA ligase [EC:6.2.1.-]
  K04126 PCBC; isopenicillin-N synthase [EC:1.21.3.1]
  K10852 PENDE; isopenicillin-N N-acyltransferase [EC:2.3.1.164]
  K04127 cefD; isopenicillin-N epimerase [EC:5.1.1.17]
  K12744 cefE; deacetoxycephalosporin-C synthase [EC:1.14.20.1]
  K12745 cefF; deacetoxycephalosporin-C hydroxylase [EC:1.14.11.26]
  K04128 cmcH; hydroxymethyl cephem carbamoyltransferase [EC:2.1.3.7]
  K18062 cmcI; cephamycin C biosynthesis protein
  K18063 cmcJ; cephamycin C biosynthesis protein
  K16104 vioJ; 2,3-diaminopropionyl alpha,beta-desaturase
  K16105 vioL; carbamoyltransferase
  K16114 blmE; glycosyl transferase protein BlmE
  K16115 blmF; glycosyl transferase / beta-hydroxylase protein BlmF
  K16433 cepL; hydroxylation protein CepL
  K19104 nat; isonocardicin synthase [EC:2.5.1.38]
  K19105 nocJ; nocardicin-A epimerase [EC:5.1.1.14]
  K16421 hmaS, nocF; 4-hydroxymandelate synthase [EC:1.13.11.46]
  K16422 hmo, nocN; 4-hydroxymandelate oxidase [EC:1.1.3.46]
  K16425 dpgB; isomerase DpgB
  K16427 dpgC; (3,5-dihydroxyphenyl)acetyl-CoA 1,2-dioxygenase [EC:1.13.11.80]
  K16426 dpgD; dehydration protein DpgD
  K16442 gtfC; glycosyltransferase GtfC
  K16448 mtfA; methylation protein MtfA
  K16133 mcyI; microcystin synthetase protein McyI
  K24530 mycCII; ferredoxin
  K01779 racD; aspartate racemase [EC:5.1.1.13]
  K16134 mcyJ; microcystin synthetase protein McyJ
  K28713 OMT1; atrochrysone 6-O-methyltransferase [EC:2.1.1.404]
